Polypeptide chain elongation in Methylorubrum extorquens (strain CM4 / NCIMB 13688) (Methylobacterium extorquens)

Class: Protein biosynthesis

Member: Elongation factor P, gene efp (Mchl_3230), UniProt B7KT38
  Location: Cytoplasm
  Function: Involved in peptide bond synthesis. Stimulates efficient translation and peptide-bond synthesis on native or reconstituted 70S ribosomes in vitro. Probably functions indirectly by altering the affinity of the ribosome for aminoacyl-tRNA, thus increasing their reactivity as acceptors for peptidyl transferase.
  Evidence for the pathway: by sequence model
